RHEA:75579: cyathatriol + A = cyathin A3 + AH2

Left side:
- cyathatriol: CHEBI:194349; formula C20H32O3, charge 0; SMILES CC(C)C1=C2[C@H]3C[C@@H](O)C(CO)=C[C@H](O)[C@]3(C)CC[C@@]2(C)CC1
- A [hydrogen acceptor]: CHEBI:13193; formula R, charge 0; SMILES *
Right side:
- cyathin A3: CHEBI:3985; formula C20H30O3, charge 0; SMILES CC(C)C1=C2[C@H]3C[C@@H](O)C(CO)=CC(=O)[C@]3(C)CC[C@@]2(C)CC1
- AH2 [hydrogen donor]: CHEBI:17499; formula H2R, charge 0; SMILES [H]*[H]
Reaction SMILES (left to right): [H][C@]12C[C@@H](O)C(CO)=C[C@H](O)[C@]1(C)CC[C@@]1(C)CCC(C(C)C)=C12.*>>[H][C@]12C[C@@H](O)C(CO)=CC(=O)[C@]1(C)CC[C@@]1(C)CC/C(C(C)C)=C\12.[H]*[H]
Status: approved, chemically balanced.
Cross-references: MetaCyc RXN-23534

Enzymes curated in Swiss-Prot (1 proteins, 1 organisms):
- Hericium erinaceus (Lion's mane mushroom) (Hydnum erinaceus): eriH, Short-chain dehydrogenase/reductase eriH (A0A1V0QSC6; physiological direction left-to-right; experimental; PMID:31535864)

Literature: PMID:31535864
